Candidate Drosophila melanogaster genes, from OCR of the figure and alias matching: adp, Gnpnat, pi, kkv, knk, sxc, sgl, sfl, SF1, rtv, serp, verm, dlp, Sms
Candidate Homo sapiens genes, from OCR of the figure and alias matching: PGM3, UAP1, OGT, SF1, DIP, SMS
Candidate Mus musculus genes, from OCR of the figure and alias matching: Pgm3, Uap1, Ogt, sgl, Sf1, Sms

Caption: The hexosamine biosynthetic pathway and its dependent processes. Glucose and acetyl-CoA are consumed in the biosynthesis of UDP-GlcNAc, which is directly required for the formation of chitin and for the glycosylation of various proteins and lipids. Mutations in genes encoding hexosamine biosynthetic pathway enzymes and in some UDP-GlcNAc requiring processes have been described in flies and in mice. The loss of function phenotypes are indicated by color: blue, early lethal; green, failure in FGFR signaling-dependent cell migrations; red, defective tracheal tubulogenesis; gray, no embryonic defect described, but later defect in homeotic gene expression. The phenotype of nst reported here is for the combined loss of maternal and zygotic nst gene products, while the phenotype of the other genes is for loss of of zygotic gene products alone. GFAT, glutamine:fructose-6-phosphate amidotransferase.
Paper: A Sweet Spot in the FGFR Signal Transduction Pathway. Amin S. Ghabrial. Sci Signal. ;5(207):pe1-pe1. PMC3362922, F1
Pathway figure: Hexosamine biosynthetic pathway and its dependent processes
